# PTC7, type 2C protein phosphatase PTC7 (Saccharomyces cerevisiae S288c)

Lipid-related gene in the LIPID MAPS Proteome Database (LMP007365). Gene ID 856475. UniProt P38797.

Synonyms: -
EC Number: 3.1.3.16
Catalytic Activity: [a protein]-serine/threonine phosphate + H(2)O = [a protein]-serine/threonine + phosphate.
Cofactor: Name=Mg(2+); Xref=ChEBI:CHEBI:18420; Evidence={ECO:0000250}; Name=Mn(2+); Xref=ChEBI:CHEBI:29035; Evidence={ECO:0000250}; Note=Binds 2 magnesium or manganese ions per subunit. {ECO:0000250};
Cofactor: Name=Mg(2+); Xref=ChEBI:CHEBI:18420; Evidence= ; Name=Mn(2+); Xref=ChEBI:CHEBI:29035; Evidence= ; Note=Binds 2 magnesium or manganese ions per subunit. ;
Similarity: Contains 1 PP2C-like domain
Similarity: Contains 1 PP2C-like domain. {ECO:0000305}.
Subcellular Location: Mitochondrion {ECO:0000269 PubMed:11327310, ECO:0000269 PubMed:14576278}.
GO function: metal ion binding (IEA); phosphoprotein phosphatase activity (IDA); protein serine/threonine phosphatase activity (IDA)
GO process: protein dephosphorylation (IDA)
GO component: mitochondrion (IDA); nuclear envelope (IDA)
Domains: Protein phosphatase 2C (PP2C)-like domain